Pathway: 1,6-anhydro-N-acetylmuramate degradation
Organism: Shewanella sp. (strain ANA-3)

Class: Amino-sugar metabolism

Member: Anhydro-N-acetylmuramic acid kinase, gene anmK (Shewana3_3060), UniProt A0KZR5, EC 2.7.1.170
  1,6-anhydro-N-acetyl-beta-muramate + ATP + H2O = N-acetyl-D-muramate 6-phosphate + ADP + H(+) [RHEA:24952]
  Evidence for the pathway: by sequence model
